Gautam2020-Metabolic network of Thermotoga sp. Strain RQ7 (BioModels BIOMD0000001092): Valine, leucine and isoleucine degradation
Organism: Thermotoga sp. RQ7
3 reactions and 1 gene.
The model assigns no subsystems; reactions are grouped by the KEGG pathway of their KEGG reaction, so a group may be only a fragment of its pathway.

1. Valine transaminase, EC 2.6.1.42, 2.6.1.6
   2_Oxoglutarate + L-Valine <-> 3-Methyl-2-oxobutanoate + L-Glutamate  (cytosol)
   Genes: TRQ7_RS00485

2. Leucine transaminase, EC 2.6.1.42, 2.6.1.6, 2.6.1.67
   2_Oxoglutarate + L-Leucine <-> 4-Methyl-2-oxopentanoate + L-Glutamate  (cytosol)
   Genes: TRQ7_RS00485

3. Isoleucine transaminase, EC 2.6.1.42
   2_Oxoglutarate + L-Isoleucine <-> (S)-3-Methyl-2-oxopentanoate + L-Glutamate  (cytosol)
   Genes: TRQ7_RS00485